Automatic matches of the figure's words to Homo sapiens gene names (unchecked): GAS6, MERTK, MEGF10, STAB2, GULP1, RAC1

Caption: ‘Eat-me' signals, phagocytic machinery and signaling pathways. Apoptotic cells express ‘eat-me' signals, such as phosphatidylserine and calreticulin, on the cell surface in response to apoptotic stimuli. Exposed phosphatidylserine on the apoptotic cell surface is recognized directly by phosphatidylserine receptors (Tim family proteins, BAI1, Stabilin-2, CD300f and RAGE) or indirectly by bridging molecules (MFG-E8, Gas6, protein S and C1q). MFG-E8 bound to phosphatidylserine is recognized by integrin αvβ3/5 on the phagocytes, and Gas6 or protein S bound to phosphatidylserine is sensed by Mer-TK. Bridging molecule C1q is recognized by MEGF10 or scarf1. Another ‘eat-me' signal, calreticulin, is associated with phosphatidylserine or C1q on the apoptotic cell surface and recognized by CD91 (LRP1). Integrin αvβ3/5 and BAI transduce signals for cytoskeletal rearrangement through DOCK180/ELMO1, whereas Stabilin-2, MEGF10 and CD91 use adaptor protein Gulp1 as an engulfment signaling pathway.
Paper: Engulfment signals and the phagocytic machinery for apoptotic cell clearance. Seung-Yoon Park, et al. Exp Mol Med. 2017 May;49(5):e331. PMC5454446, F2
Pathway figure: ‘Eat-me' signals, phagocytic machinery and signaling pathways
